OptFlux repository model iOD907: Fructose and mannose metabolism and Glycolysis / Gluconeogenesis and Pentose phosphate pathway
Organism: Kluyveromyces lactis NRRL Y-1140
2 reactions and 2 genes.

- C05378_beta-D-Fructose 1,6-bisphosphate_C6H14O12P2 ⇌ C00118_D-Glyceraldehyde 3-phosphate_C3H7O6P + C00111_Glycerone phosphate_C3H7O6P in the cytoplasmic. R01070 C3 (beta-D-Fructose1,6-bisphosphate<=>Glyceronephosphate+D-Glyceraldehyde3-phosphate) (EC 4.1.2.13), encoded by FBA1_KLLA0E07569g.
- C00001 H2O + C05378_beta-D-Fructose 1,6-bisphosphate_C6H14O12P2 → C05345_beta-D-Fructose 6-phosphate_C6H13O9P + C00009 Orthophosphate in the cytoplasmic. R04780 C3 (beta-D-Fructose1,6-bisphosphate+H2O=>beta-D-Fructose6-phosphate+Orthophosphate) (EC 3.1.3.11), encoded by FBP1_KLLA0E01211g.